Pathway: phospholipid metabolism
Organism: Streptococcus pyogenes serotype M28 (strain MGAS6180)

Class: Lipid metabolism

Member: Phosphate acyltransferase, gene plsX (M28_Spy0020), UniProt Q48VX8, EC 2.3.1.274
  a fatty acyl-[ACP] + phosphate = an acyl phosphate + holo-[ACP] [RHEA:42292]
  Location: Cytoplasm
  Function: Catalyzes the reversible formation of acyl-phosphate (acyl-PO(4)) from acyl-[acyl-carrier-protein] (acyl-ACP). This enzyme utilizes acyl-ACP as fatty acyl donor, but not acyl-CoA.
  Evidence for the pathway: by sequence model
Member: Glycerol-3-phosphate acyltransferase, gene plsY (M28_Spy0690), UniProt Q48U03, EC 2.3.1.275
  an acyl phosphate + sn-glycerol 3-phosphate = a 1-acyl-sn-glycero-3-phosphate + phosphate [RHEA:34075]
  Location: Cell membrane; Multi-pass membrane protein
  Evidence for the pathway: by sequence model
